MNXR206129: reaction in the MetaNetX namespace

Reaction: N-acetyl-beta-neuraminate (MNXM1106047) + Ganglioside GA1 (d18:1/12:0) (MNXM1371859) = ganglioside GM1 (MNXM1563993) + H2O (WATER)
Not balanced or not checked.

The same reaction in each source database:
- VMH NEU24: Water + ganglioside GM1 => N-acetylneuraminate + gibberellin A1(1-)
